Selenocysteinyl-tRNA(Sec) biosynthesis in Streptococcus uberis (strain ATCC BAA-854 / 0140J)

Class: Aminoacyl-tRNA biosynthesis

Sub-pathway: L-seryl-tRNA(Sec) from L-serine and tRNA(Sec)
Step 1 of 1: Serine--tRNA ligase, gene serS (SUB1489), UniProt B9DVD8, EC 6.1.1.11
  tRNA(Ser) + L-serine + ATP = L-seryl-tRNA(Ser) + AMP + diphosphate + H(+) [RHEA:12292]
  tRNA(Sec) + L-serine + ATP = L-seryl-tRNA(Sec) + AMP + diphosphate + H(+) [RHEA:42580]
  Location: Cytoplasm
  Evidence for the pathway: by sequence model
